ubp15 (part 2 of 2)
Schizosaccharomyces pombe, Gene Ontology annotations (PomBase)

Regulator gene: SPBC713.02c, ubiquitin hydrolase Ubp15

- SPOM_SPBC1604.12 (SPBC1604.12), uncharacterized protein: target of metal-dependent deubiquitinase activity, high-throughput mutant phenotype, PMID 26412298
- tea2 (SPBC1604.20c), kinesin family plus-end directed microtubule motor Tea2: target of metal-dependent deubiquitinase activity, high-throughput mutant phenotype, PMID 26412298
- pho841 (SPBC1683.01), inorganic phosphate transporter Pho841: target of metal-dependent deubiquitinase activity, high-throughput mutant phenotype, PMID 26412298
- ght4 (SPBC1683.08), hexose transporter Ght4: target of metal-dependent deubiquitinase activity, high-throughput mutant phenotype, PMID 26412298
- fhn1 (SPBC1685.13), eisosome assembly protein Fhn1: target of metal-dependent deubiquitinase activity, high-throughput mutant phenotype, PMID 26412298
- SPOM_SPBC16A3.02C (SPBC16A3.02c), uncharacterized protein: target of metal-dependent deubiquitinase activity, high-throughput mutant phenotype, PMID 26412298
- vps10 (SPBC16C6.06), vacuolar protein sorting receptor vps10: target of metal-dependent deubiquitinase activity, high-throughput mutant phenotype, PMID 26412298
- rpt1 (SPBC16C6.07c), proteasome regulatory subunit Rpt1: target of metal-dependent deubiquitinase activity, high-throughput mutant phenotype, PMID 26412298
- ogm4 (SPBC16C6.09), ER membrane O-mannosyltransferase Ogm4: target of metal-dependent deubiquitinase activity, high-throughput mutant phenotype, PMID 26412298
- SPOM_SPBC16E9.02C (SPBC16E9.02c), CUE domain protein: target of metal-dependent deubiquitinase activity, high-throughput mutant phenotype, PMID 26412298
- erg6 (SPBC16E9.05), sterol 24-C-methyltransferase Erg6: target of metal-dependent deubiquitinase activity, high-throughput mutant phenotype, PMID 26412298
- rps3 (SPBC16G5.14c): target of metal-dependent deubiquitinase activity, high-throughput mutant phenotype, PMID 26412298
- SPOM_SPBC16H5.08C (SPBC16H5.08c), ATP-binding cassette sub-family F protein: target of metal-dependent deubiquitinase activity, high-throughput mutant phenotype, PMID 26412298
- ypt1 (SPBC1703.10), GTPase Ypt1: target of metal-dependent deubiquitinase activity, high-throughput mutant phenotype, PMID 26412298
- SPOM_SPBC1703.13C (SPBC1703.13c), inorganic phosphate transporter: target of metal-dependent deubiquitinase activity, high-throughput mutant phenotype, PMID 26412298
- tea4 (SPBC1706.01), tip elongation aberrant protein Tea4: target of metal-dependent deubiquitinase activity, high-throughput mutant phenotype, PMID 26412298
- vrs1 (SPBC1709.02c), valine--tRNA (Val) ligase Vrs1/Vas1: target of metal-dependent deubiquitinase activity, high-throughput mutant phenotype, PMID 26412298
- ngl1 (SPBC1709.14), peptide N-glycanase: target of metal-dependent deubiquitinase activity, high-throughput mutant phenotype, PMID 26412298
- aha1 (SPBC1711.08), chaperone activator Aha1: target of metal-dependent deubiquitinase activity, high-throughput mutant phenotype, PMID 26412298
- fol1 (SPBC1734.03), dihydropteroate synthase: target of metal-dependent deubiquitinase activity, high-throughput mutant phenotype, PMID 26412298
- nrs1 (SPBC1773.10c), asparagine--tRNA (Asn) ligase Nrs1: target of metal-dependent deubiquitinase activity, high-throughput mutant phenotype, PMID 26412298
- fim1 (SPBC1778.06c), fimbrin: target of metal-dependent deubiquitinase activity, high-throughput mutant phenotype, PMID 26412298
- pgr1 (SPBC17A3.07), glutathione reductase Pgr1;glutathione-disulfide reductase Pgr1: target of metal-dependent deubiquitinase activity, high-throughput mutant phenotype, PMID 26412298
- nep1 (SPBC17D11.01), NEDD8 protease Nep1: target of metal-dependent deubiquitinase activity, high-throughput mutant phenotype, PMID 26412298
- tif301 (SPBC17D11.05), translation initiation factor eIF3 core subunit a: target of metal-dependent deubiquitinase activity, high-throughput mutant phenotype, PMID 26412298
- pyr1 (SPBC17G9.11c), pyruvate carboxylase Pyr1: target of metal-dependent deubiquitinase activity, high-throughput mutant phenotype, PMID 26412298
- SPOM_SPBC18E5.01 (SPBC18E5.01), cycloisomerase 2 family protein: target of metal-dependent deubiquitinase activity, high-throughput mutant phenotype, PMID 26412298
- rpl1001 (SPBC18E5.04), 60S ribosomal protein L10: target of metal-dependent deubiquitinase activity, high-throughput mutant phenotype, PMID 26412298
- rps21 (SPBC18E5.06), 40S ribosomal protein S21: target of metal-dependent deubiquitinase activity, high-throughput mutant phenotype, PMID 26412298
- lcf1 (SPBC18H10.02), long-chain-fatty-acid-CoA ligase Lcf1: target of metal-dependent deubiquitinase activity, high-throughput mutant phenotype, PMID 26412298
- any1 (SPBC18H10.20c), arrestin-related substrate adaptor Any1: target of metal-dependent deubiquitinase activity, high-throughput mutant phenotype, PMID 26412298
- ape2 (SPBC1921.05), aminopeptidase Ape2: target of metal-dependent deubiquitinase activity, high-throughput mutant phenotype, PMID 26412298
- rcr1 (SPBC19C7.05), protein Rcr1: target of metal-dependent deubiquitinase activity, high-throughput mutant phenotype, PMID 26412298
- sac11 (SPBC19F5.03), inositol polyphosphate phosphatase: target of metal-dependent deubiquitinase activity, high-throughput mutant phenotype, PMID 26412298
- yap18 (SPBC19F8.03c), ENTH/VHS domain protein: target of metal-dependent deubiquitinase activity, high-throughput mutant phenotype, PMID 26412298
- bgs1 (SPBC19G7.05c), primary septum and spore wall linear 1,3-beta-glucan synthase catalytic subunit Bgs1: target of metal-dependent deubiquitinase activity, high-throughput mutant phenotype, PMID 26412298
- leu1 (SPBC1A4.02c), 3-isopropylmalate dehydrogenase: target of metal-dependent deubiquitinase activity, high-throughput mutant phenotype, PMID 26412298
- cct3 (SPBC1A4.08c), chaperonin-containing T-complex gamma subunit Cct3: target of metal-dependent deubiquitinase activity, high-throughput mutant phenotype, PMID 26412298
- mcm6 (SPBC211.04c), MCM DNA helicase complex subunit Mcm6: target of metal-dependent deubiquitinase activity, high-throughput mutant phenotype, PMID 26412298
- sec13 (SPBC215.15), GATOR2-SEACAT complex/COPII-coated vesicle component/nuclear pore outer ring WD repeat protein Sec13: target of metal-dependent deubiquitinase activity, high-throughput mutant phenotype, PMID 26412298
- ssn6 (SPBC23E6.09), transcriptional corepressor Ssn6: target of metal-dependent deubiquitinase activity, high-throughput mutant phenotype, PMID 26412298
- mcm7 (SPBC25D12.03c), DNA replication licensing factor Mcm7: target of metal-dependent deubiquitinase activity, high-throughput mutant phenotype, PMID 26412298
- cct7 (SPBC25H2.12c), chaperonin-containing T-complex eta subunit Cct7: target of metal-dependent deubiquitinase activity, high-throughput mutant phenotype, PMID 26412298
- gga22 (SPBC25H2.16c), adaptin: target of metal-dependent deubiquitinase activity, high-throughput mutant phenotype, PMID 26412298
- thi2 (SPBC26H8.01), thiamine thiazole synthase: target of metal-dependent deubiquitinase activity, high-throughput mutant phenotype, PMID 26412298
- nda3 (SPBC26H8.07c), beta-1 tubulin: target of metal-dependent deubiquitinase activity, high-throughput mutant phenotype, PMID 26412298
- ppi1 (SPBC28F2.03), cyclophilin family peptidyl-prolyl cis-trans isomerase Cyp2: target of metal-dependent deubiquitinase activity, high-throughput mutant phenotype, PMID 26412298
- rpb1 (SPBC28F2.12), DNA-directed RNA polymerase II subunit Rpb1: target of metal-dependent deubiquitinase activity, high-throughput mutant phenotype, PMID 26412298
- SPOM_SPBC2A9.02 (SPBC2A9.02), NAD-dependent epimerase/dehydratase family protein: target of metal-dependent deubiquitinase activity, high-throughput mutant phenotype, PMID 26412298
- fib1 (SPBC2D10.10c), fibrillarin: target of metal-dependent deubiquitinase activity, high-throughput mutant phenotype, PMID 26412298
- hmt2 (SPBC2G5.06c), sulfide-quinone oxidoreductase: target of metal-dependent deubiquitinase activity, high-throughput mutant phenotype, PMID 26412298
- bpl1 (SPBC30D10.07c), biotin-protein ligase: target of metal-dependent deubiquitinase activity, high-throughput mutant phenotype, PMID 26412298
- smi1 (SPBC30D10.17c), beta-glucan synthase adaptor protein Smi1: target of metal-dependent deubiquitinase activity, high-throughput mutant phenotype, PMID 26412298
- rtn1 (SPBC31A8.01c), reticulon Rtn1: target of metal-dependent deubiquitinase activity, high-throughput mutant phenotype, PMID 26412298
- pmr1 (SPBC31E1.02c), P-type calcium transport ATPase Pmr1: target of metal-dependent deubiquitinase activity, high-throughput mutant phenotype, PMID 26412298
- pep12 (SPBC31E1.04), SNARE Pep12: target of metal-dependent deubiquitinase activity, high-throughput mutant phenotype, PMID 26412298
- lsb5 (SPBC31F10.07), protein lsb5: target of metal-dependent deubiquitinase activity, high-throughput mutant phenotype, PMID 26412298
- bch1 (SPBC31F10.16), ChAPs family protein: target of metal-dependent deubiquitinase activity, high-throughput mutant phenotype, PMID 26412298
- css1 (SPBC32F12.01c), inositol phosphosphingolipid phospholipase C Css1: target of metal-dependent deubiquitinase activity, high-throughput mutant phenotype, PMID 26412298
- act1 (SPBC32H8.12c), actin: target of metal-dependent deubiquitinase activity, high-throughput mutant phenotype, PMID 26412298
- rpb4 (SPBC337.14), DNA-directed RNA polymerase II subunit Rpb4: target of metal-dependent deubiquitinase activity, high-throughput mutant phenotype, PMID 26412298
- mfs3 (SPBC36.03c), spermidine family transporter: target of metal-dependent deubiquitinase activity, high-throughput mutant phenotype, PMID 26412298
- csr103 (SPBC365.01), sec14 family protein: target of metal-dependent deubiquitinase activity, high-throughput mutant phenotype, PMID 26412298
- vti1 (SPBC3B9.10), SNARE protein Vti1: target of metal-dependent deubiquitinase activity, high-throughput mutant phenotype, PMID 26412298
- SPOM_SPBC3E7.07C (SPBC3E7.07c), ribosome-associated Tef1p biogenesis chaperone CHP1: target of metal-dependent deubiquitinase activity, high-throughput mutant phenotype, PMID 26412298
- sul1 (SPBC3H7.02), sulfate transporter: target of metal-dependent deubiquitinase activity, high-throughput mutant phenotype, PMID 26412298
- hhp1 (SPBC3H7.15), serine/threonine protein kinase (CK1 family) Hhp1: target of metal-dependent deubiquitinase activity, high-throughput mutant phenotype, PMID 26412298
- rpt2 (SPBC4.07c), proteasome regulatory particle base subunit RPT2: target of metal-dependent deubiquitinase activity, high-throughput mutant phenotype, PMID 26412298
- skp1 (SPBC409.05), SCF ubiquitin ligase complex subunit Skp1: target of metal-dependent deubiquitinase activity, high-throughput mutant phenotype, PMID 26412298
- uch2 (SPBC409.06), ubiquitin hydrolase Uch2: target of metal-dependent deubiquitinase activity, high-throughput mutant phenotype, PMID 26412298
- rhb1 (SPBC428.16c), Rheb GTPase Rhb1: target of metal-dependent deubiquitinase activity, high-throughput mutant phenotype, PMID 26412298
- SPBC460.02c: target of metal-dependent deubiquitinase activity, high-throughput mutant phenotype, PMID 26412298
- str1 (SPBC4F6.09), siderophore-Fe(3+) transporter Str1: target of metal-dependent deubiquitinase activity, high-throughput mutant phenotype, PMID 26412298
- arf1 (SPBC4F6.18c), ADP-ribosylation factor-like protein Arf1: target of metal-dependent deubiquitinase activity, high-throughput mutant phenotype, PMID 26412298
- SPOM_SPBC530.07C (SPBC530.07c), TENA/THI family protein, domain found in context with a broad range of enzymes: target of metal-dependent deubiquitinase activity, high-throughput mutant phenotype, PMID 26412298
- anc1 (SPBC530.10c), ATP:ADP antiporter Anc1: target of metal-dependent deubiquitinase activity, high-throughput mutant phenotype, PMID 26412298
- rpl1901 (SPBC56F2.02), 60S ribosomal protein L19: target of metal-dependent deubiquitinase activity, high-throughput mutant phenotype, PMID 26412298
- ilv5 (SPBC56F2.12), acetohydroxyacid reductoisomerase: target of metal-dependent deubiquitinase activity, high-throughput mutant phenotype, PMID 26412298
- rpl3801 (SPBC577.02), 60S ribosomal protein eL38: target of metal-dependent deubiquitinase activity, high-throughput mutant phenotype, PMID 26412298
- pre4 (SPBC577.10), proteasome core particle subunit beta 7: target of metal-dependent deubiquitinase activity, high-throughput mutant phenotype, PMID 26412298
- rpn7 (SPBC582.07c), proteasome regulatory particle lid subunit RPN7: target of metal-dependent deubiquitinase activity, high-throughput mutant phenotype, PMID 26412298
- pob3 (SPBC609.05), histone H2A-H2B chaperone, FACT complex subunit Pob3: target of metal-dependent deubiquitinase activity, high-throughput mutant phenotype, PMID 26412298
- erg9 (SPBC646.05c), squalene synthase Erg9: target of metal-dependent deubiquitinase activity, high-throughput mutant phenotype, PMID 26412298
- oss1 (SPBC646.08c), oxysterol binding protein: target of metal-dependent deubiquitinase activity, high-throughput mutant phenotype, PMID 26412298
- sds23 (SPBC646.13), protein sds23: target of metal-dependent deubiquitinase activity, high-throughput mutant phenotype, PMID 26412298
- gnd1 (SPBC660.16), phosphogluconate dehydrogenase: target of metal-dependent deubiquitinase activity, high-throughput mutant phenotype, PMID 26412298
- ubp14 (SPBC6B1.06c), ubiquitin hydrolase Ubp14: target of metal-dependent deubiquitinase activity, high-throughput mutant phenotype, PMID 26412298
- npp1 (SPBC725.05c), nucleotide pyrophosphatase: target of metal-dependent deubiquitinase activity, high-throughput mutant phenotype, PMID 26412298
- ste13 (SPBC776.09), DExD/H-box ATP-dependent RNA helicase DHH1: target of metal-dependent deubiquitinase activity, high-throughput mutant phenotype, PMID 26412298
- SPOM_SPBC83.16C (SPBC83.16c), uncharacterized protein: target of metal-dependent deubiquitinase activity, high-throughput mutant phenotype, PMID 26412298
- thf1 (SPBC839.16), C1-5,6,7,8-tetrahydrofolate (THF) synthase, trifunctional enzyme Thf1: target of metal-dependent deubiquitinase activity, high-throughput mutant phenotype, PMID 26412298
- SPOM_SPBC887.17 (SPBC887.17), transmembrane transporter: target of metal-dependent deubiquitinase activity, high-throughput mutant phenotype, PMID 26412298
- irs1 (SPBC8D2.06), isoleucine--tRNA(Ile) ligase Irs1: target of metal-dependent deubiquitinase activity, high-throughput mutant phenotype, PMID 26412298
- pho84 (SPBC8E4.01c), inorganic phosphate transporter: target of metal-dependent deubiquitinase activity, high-throughput mutant phenotype, PMID 26412298
- puf2 (SPBP35G2.14), pumilio family RNA-binding protein Puf2: target of metal-dependent deubiquitinase activity, high-throughput mutant phenotype, PMID 26412298
- ppb1 (SPBP4H10.04), calcium-dependent serine/threonine protein phosphatase calcineurin catalytic subunit Ppb1: target of metal-dependent deubiquitinase activity, high-throughput mutant phenotype, PMID 26412298
- spe2 (SPBP4H10.05c), adenosylmethionine decarboxylase Spe2: target of metal-dependent deubiquitinase activity, high-throughput mutant phenotype, PMID 26412298
- thi201 (SPBP8B7.18c), phosphomethylpyrimidine kinase Thi201: target of metal-dependent deubiquitinase activity, high-throughput mutant phenotype, PMID 26412298
- aes1 (SPBPB21E7.07), phenazine biosynthesis family protein: target of metal-dependent deubiquitinase activity, high-throughput mutant phenotype, PMID 26412298
- cop1 (SPBPJ4664.04), coatomer alpha subunit protein: target of metal-dependent deubiquitinase activity, high-throughput mutant phenotype, PMID 26412298
- tal1 (SPCC1020.06c), transaldolase: target of metal-dependent deubiquitinase activity, high-throughput mutant phenotype, PMID 26412298
- oca2 (SPCC1020.10), serine/threonine protein kinase Oca2: target of metal-dependent deubiquitinase activity, high-throughput mutant phenotype, PMID 26412298
- rpl101 (SPCC1183.08c), 60S ribosomal protein uL1: target of metal-dependent deubiquitinase activity, high-throughput mutant phenotype, PMID 26412298
- nmt1 (SPCC1223.02), 4-amino-5-hydroxymethyl-2-methylpyrimidine phosphate synthase Nmt1: target of metal-dependent deubiquitinase activity, high-throughput mutant phenotype, PMID 26412298
- ght5 (SPCC1235.14), plasma membrane high-affinity glucose/fructose:proton symporter Ght5: target of metal-dependent deubiquitinase activity, high-throughput mutant phenotype, PMID 26412298
- ags1 (SPCC1281.01), cell wall alpha-1,3-glucan synthase Ags1: target of metal-dependent deubiquitinase activity, high-throughput mutant phenotype, PMID 26412298
- ole1 (SPCC1281.06c), acyl-coA desaturase: target of metal-dependent deubiquitinase activity, high-throughput mutant phenotype, PMID 26412298
- gst4 (SPCC1281.07c), glutathione S-transferase: target of metal-dependent deubiquitinase activity, high-throughput mutant phenotype, PMID 26412298
- gdh2 (SPCC132.04c), NAD-dependent glutamate dehydrogenase Gdh2: target of metal-dependent deubiquitinase activity, high-throughput mutant phenotype, PMID 26412298
- SPOM_SPCC1322.09 (SPCC1322.09), uncharacterized protein: target of metal-dependent deubiquitinase activity, high-throughput mutant phenotype, PMID 26412298
- vtc4 (SPCC1322.14c), transporter chaperone complex subunit vtc4: target of metal-dependent deubiquitinase activity, high-throughput mutant phenotype, PMID 26412298
- trp3 (SPCC1442.09), anthranilate synthase component I: target of metal-dependent deubiquitinase activity, high-throughput mutant phenotype, PMID 26412298
- dbp9 (SPCC1494.06c), ATP-dependent RNA helicase Dbp9: target of metal-dependent deubiquitinase activity, high-throughput mutant phenotype, PMID 26412298
- sap1 (SPCC1672.02c), switch-activating protein Sap1: target of metal-dependent deubiquitinase activity, high-throughput mutant phenotype, PMID 26412298
- yrs1 (SPCC1672.05c), tyrosine--tRNA (Tyr) ligase Yrs1: target of metal-dependent deubiquitinase activity, high-throughput mutant phenotype, PMID 26412298
- SPOM_SPCC1672.11C (SPCC1672.11c), P-type ATPase P5 type: target of metal-dependent deubiquitinase activity, high-throughput mutant phenotype, PMID 26412298
- rpt4 (SPCC1682.16), proteasome regulatory subunit Rpt4: target of metal-dependent deubiquitinase activity, high-throughput mutant phenotype, PMID 26412298
- sts5 (SPCC16C4.09), Dis3L2-like 3'-5'-exoribonuclease: target of metal-dependent deubiquitinase activity, high-throughput mutant phenotype, PMID 26412298
- rpl1201 (SPCC16C4.13c), 60S ribosomal protein uL11: target of metal-dependent deubiquitinase activity, high-throughput mutant phenotype, PMID 26412298
- ppe1 (SPCC1739.12), serine/threonine protein phosphatase PP6 catalytic subunit Ppe1: target of metal-dependent deubiquitinase activity, high-throughput mutant phenotype, PMID 26412298
- pcs60 (SPCC1827.03c), acetyl-CoA ligase: target of metal-dependent deubiquitinase activity, high-throughput mutant phenotype, PMID 26412298
- bgs4 (SPCC1840.02c), cell wall and secondary septum 1,6 branched 1,3-beta-glucan synthase catalytic subunit Bgs4: target of metal-dependent deubiquitinase activity, high-throughput mutant phenotype, PMID 26412298
- SPOM_SPCC1840.07C (SPCC1840.07c), phosphoprotein phosphatase: target of metal-dependent deubiquitinase activity, high-throughput mutant phenotype, PMID 26412298
- bfr1 (SPCC18B5.01c), plasma membrane brefeldin A efflux transporter Bfr1: target of metal-dependent deubiquitinase activity, high-throughput mutant phenotype, PMID 26412298
- cds1 (SPCC18B5.11c), replication checkpoint kinase cds1: target of metal-dependent deubiquitinase activity, high-throughput mutant phenotype, PMID 26412298
- mpg1 (SPCC1906.01), mannose-1-phosphate guanyltransferase Mpg1: target of metal-dependent deubiquitinase activity, high-throughput mutant phenotype, PMID 26412298
- acs1 (SPCC191.02c), acetyl-CoA ligase: target of metal-dependent deubiquitinase activity, high-throughput mutant phenotype, PMID 26412298
- pdr16 (SPCC23B6.04c), sec14 family protein: target of metal-dependent deubiquitinase activity, high-throughput mutant phenotype, PMID 26412298
- rps1702 (SPCC24B10.09), 40S ribosomal protein eS17: target of metal-dependent deubiquitinase activity, high-throughput mutant phenotype, PMID 26412298
- ear1 (SPCC285.10c), SPRY domain membrane protein, specificity factor required for ubiquitination Ear1: target of metal-dependent deubiquitinase activity, high-throughput mutant phenotype, PMID 26412298
- pho843 (SPCC2H8.02), inorganic phosphate transporter: target of metal-dependent deubiquitinase activity, high-throughput mutant phenotype, PMID 26412298
- sec231 (SPCC31H12.07), COPII cargo receptor subunit Sec23a: target of metal-dependent deubiquitinase activity, high-throughput mutant phenotype, PMID 26412298
- SPOM_SPCC320.08 (SPCC320.08), transporter: target of metal-dependent deubiquitinase activity, high-throughput mutant phenotype, PMID 26412298
- ura4 (SPCC330.05c), orotidine 5'-phosphate decarboxylase Ura4: target of metal-dependent deubiquitinase activity, high-throughput mutant phenotype, PMID 26412298
- naa15 (SPCC338.07c), NatA N-acetyltransferase complex regulatory subunit Naa15: target of metal-dependent deubiquitinase activity, high-throughput mutant phenotype, PMID 26412298
- ser3 (SPCC364.07), D-3 phosphoglycerate dehydrogenase Ser3: target of metal-dependent deubiquitinase activity, high-throughput mutant phenotype, PMID 26412298
- mam301 (SPCC4B3.03c), protein Mam30: target of metal-dependent deubiquitinase activity, high-throughput mutant phenotype, PMID 26412298
- mid1 (SPCC4B3.15), anillin-related medial ring protein Mid1: target of metal-dependent deubiquitinase activity, high-throughput mutant phenotype, PMID 26412298
- SPOM_SPCC4G3.12C (SPCC4G3.12c), ubiquitin-protein ligase E3: target of metal-dependent deubiquitinase activity, high-throughput mutant phenotype, PMID 26412298
- cue1 (SPCC4G3.13c), CUE domain-containing Cue1/4 family protein: target of metal-dependent deubiquitinase activity, high-throughput mutant phenotype, PMID 26412298
- SPOM_SPCC569.06 (SPCC569.06), uncharacterized protein: target of metal-dependent deubiquitinase activity, high-throughput mutant phenotype, PMID 26412298
- rpt3 (SPCC576.10c), proteasome regulatory subunit Rpt3: target of metal-dependent deubiquitinase activity, high-throughput mutant phenotype, PMID 26412298
- SPOM_SPCC622.14 (SPCC622.14), GTPase-activating protein: target of metal-dependent deubiquitinase activity, high-throughput mutant phenotype, PMID 26412298
- eis1 (SPCC63.14), eisosome assembly protein Eis1: target of metal-dependent deubiquitinase activity, high-throughput mutant phenotype, PMID 26412298
- sti1 (SPCC645.14c), chaperone activator Sti1: target of metal-dependent deubiquitinase activity, high-throughput mutant phenotype, PMID 26412298
- pmd1 (SPCC663.03), leptomycin transmembrane transporter Pmd1: target of metal-dependent deubiquitinase activity, high-throughput mutant phenotype, PMID 26412298
- put1 (SPCC70.03c), proline dehydrogenase: target of metal-dependent deubiquitinase activity, high-throughput mutant phenotype, PMID 26412298
- vps35 (SPCC777.13), retromer complex subunit Vps35: target of metal-dependent deubiquitinase activity, high-throughput mutant phenotype, PMID 26412298
- psy1 (SPCC825.03c), plasma membrane SNARE Psy1: target of metal-dependent deubiquitinase activity, high-throughput mutant phenotype, PMID 26412298
- gst2 (SPCC965.07c), glutathione S-transferase Gst2: target of metal-dependent deubiquitinase activity, high-throughput mutant phenotype, PMID 26412298
- SPOM_SPCC965.13 (SPCC965.13), pyridoxal family membrane transporter: target of metal-dependent deubiquitinase activity, high-throughput mutant phenotype, PMID 26412298
- rpl35A01 (SPCP31B10.08c), 60S ribosomal protein eL33: target of metal-dependent deubiquitinase activity, high-throughput mutant phenotype, PMID 26412298
- ure7 (SPCPB16A4.05c), urease accessory protein UREG: target of metal-dependent deubiquitinase activity, high-throughput mutant phenotype, PMID 26412298
